AT4G20380 regulon
Arabidopsis thaliana, ATRM (Arabidopsis Transcriptional Regulatory Map)

Regulator gene: LSD1 zinc finger family protein

Activated targets (2):
- CSD1 (AT1G08830), copper/zinc superoxide dismutase 1: PMID 15980203
- AT1G20630, catalase 1: PMID 15347794

Repressed targets (2):
- FMO1 (AT1G19250), flavin-dependent monooxygenase 1: PMID 16778014
- BON1 (AT5G61900), Calcium-dependent phospholipid-binding Copine family protein: PMID 12857819
